MNXR205578: reaction in the MetaNetX namespace

Reaction: gamma-tocopherol [side 1] = gamma-tocopherol [side 2]
Mass and charge balanced. Transport between compartments.
Compounds:
- gamma-tocopherol (MNXM733034; chebi:18185), C28H48O2, charge 0, SMILES CC1=C(O)C=C2CC[C@@](C)(CCC[C@H](C)CCC[C@H](C)CCCC(C)C)OC2=C1C

The same reaction in each source database:
- VMH HMR_6463: gamma-tocopherol [cytosol] => gamma-tocopherol [endoplasmic reticulum]
- VMH YVITEt: gamma-tocopherol [extracellular] => gamma-tocopherol [cytosol]
